RHEA:52908: 4-hydroxy-3-prenylphenylpyruvate oxygenase

Enzyme classification: EC 1.13.11.83, 4-hydroxy-3-prenylphenylpyruvate oxygenase
Equation: 3-dimethylallyl-4-hydroxyphenylpyruvate + O2 = 3-dimethylallyl-4-hydroxymandelate + CO2
Participants:
- 3-dimethylallyl-4-hydroxyphenylpyruvate [3-dimethylallyl-4-hydroxyphenylpyruvate(1−)]: CHEBI:74408; formula C14H15O4, charge -1; SMILES CC(C)=CCc1cc(CC(=O)C(=O)[O-])ccc1O
- O2 [dioxygen]: CHEBI:15379; formula O2, charge 0; SMILES O=O
- 3-dimethylallyl-4-hydroxymandelate: CHEBI:136890; formula C13H15O4, charge -1; SMILES CC(C)=CCc1cc(C(O)C(=O)[O-])ccc1O
- CO2 [carbon dioxide]: CHEBI:16526; formula CO2, charge 0; SMILES O=C=O
Reaction SMILES (left to right): CC(C)=CCC1=CC(CC(=O)C(=O)[O-])=CC=C1O.O=O>>CC(C)=CCC1=CC(C(O)C(=O)[O-])=CC=C1O.O=C=O
Status: approved, chemically balanced.
Cross-references: MetaCyc RXN-14671; KEGG R06758

Enzymes curated in Swiss-Prot (1 proteins, 1 organisms):
- Streptomyces roseochromogenus subsp. oscitans: cloR, 4-hydroxy-3-prenylphenylpyruvate oxygenase/4-hydroxy-3-prenylbenzoate synthase (Q8GHB1; experimental; PMID:12777382)

Literature: PMID:12777382
